Relations of Homo sapiens CD6 in PhosphoSitePlus, through Pathway Commons

CD6 has its phosphorylation controlled by CSNK2A1 [PMID 23711376].